A compound

## Reactions
* cis-3-Alkyl-4-alkyloxetan-2-one <=> this compound + CO2 (R12257, EC 4.1.1.114)

This compound is cis-Alkene.
KEGG compound C22504
